# L-aspartate oxidase (Fumarate reductase 2, OSM1, UniProt P21375)

Organism: Saccharomyces cerevisiae S288C
EC: 1.3.1.6

## Reactions catalysed
L-Aspartic acid + Water + Oxygen => Oxalacetic acid + Ammonia + Hydrogen peroxide

## Function
Irreversibly catalyzes the reduction of fumarate to succinate. Together with the second isozyme of soluble fumarate reductase (FRD1), essential for anaerobic growth. Involved in maintaining redox balance during oxygen deficiency conditions. Reduction of fumarate is the main source of succinate during fermentation, and under anaerobic conditions, the formation of succinate is strictly required for the reoxidation of FADH(2).